TFPI2
Organism: Homo sapiens
Identifier: P48307
Protein name: Tissue factor pathway inhibitor 2

Regulation collected from pathway and interaction resources:
EGR1 (Early growth response protein 1) induces transcription of TFPI2 [GEREDB, RegNetwork, TRED, TRRUST, DoRothEA confidence A; PMID 12757776]
FOSB+JUN complex induces transcription of TFPI2 [ExTRI, TFactS; PMID 12446683]
FOSB+JUNB complex induces transcription of TFPI2 [ExTRI, TFactS; PMID 12446683]
FOSB+JUND complex induces transcription of TFPI2 [ExTRI, TFactS; PMID 12446683]
FOSL1+JUN complex induces transcription of TFPI2 [ExTRI, TFactS; PMID 12446683]
FOSL1+JUNB complex induces transcription of TFPI2 [ExTRI, TFactS; PMID 12446683]
FOSL1+JUND complex induces transcription of TFPI2 [ExTRI, TFactS; PMID 12446683]
FOSL2+JUN complex induces transcription of TFPI2 [ExTRI, TFactS; PMID 12446683]
FOSL2+JUNB complex induces transcription of TFPI2 [ExTRI, TFactS; PMID 12446683]
FOSL2+JUND complex induces transcription of TFPI2 [ExTRI, TFactS; PMID 12446683]
FOS+JUN complex induces transcription of TFPI2 [ExTRI, TFactS; PMID 12446683]
FOS+JUNB complex induces transcription of TFPI2 [ExTRI, TFactS; PMID 12446683]
FOS+JUND complex induces transcription of TFPI2 [ExTRI, TFactS; PMID 12446683]
JUN complex induces transcription of TFPI2 [ExTRI, TFactS; PMID 12446683]
JUNB complex induces transcription of TFPI2 [ExTRI, TFactS; PMID 12446683]
JUNB+JUND complex induces transcription of TFPI2 [ExTRI, TFactS; PMID 12446683]
JUND complex induces transcription of TFPI2 [ExTRI, TFactS; PMID 12446683]
JUN+JUNB complex induces transcription of TFPI2 [ExTRI, TFactS; PMID 12446683]
JUN+JUND complex induces transcription of TFPI2 [ExTRI, TFactS; PMID 12446683]
KLF6 (Krueppel-like factor 6) induces transcription of TFPI2 [ExTRI, TRRUST, DoRothEA confidence D; PMID 18053161]
NFIC (Nuclear factor 1 C-type) induces transcription of TFPI2 [RegNetwork, TRED, TRRUST, DoRothEA confidence A; PMID 12757776]
NFKB1 (Nuclear factor NF-kappa-B p105 subunit) induces transcription of TFPI2 [ENCODE-distal, RegNetwork, TFactS, TRED, TRRUST, DoRothEA confidence A; PMID 12757776]
SP1 (Transcription factor Sp1) induces transcription of TFPI2 [ENCODE-distal, RegNetwork, TRED, TRRUST, DoRothEA confidence A; PMID 12446683]
Transcription factors without a cited paper, each induces transcription of TFPI2: JUN [RegNetwork, TFactS, TRED, TRRD, DoRothEA confidence A]
hsa-miR-616 targets the mRNA of TFPI2 [miRTarBase; PMID 21224345]
Binding partners, no direction known: SKIL [HPRD, SPIKE; PMID 15231748]; SMURF2 [HPRD, SPIKE; PMID 15231748]

Intercellular roles and location: ecm, extracellular, secreted